MNXR136794: reaction in the MetaNetX namespace

Reaction: 26-hydroxycholesterol = cholesterol
Not balanced or not checked.
Compounds:
- 26-hydroxycholesterol (MNXM1363871; chebi:17703), C27H46O2, charge 0, SMILES CC(CO)CCC[C@@H](C)[C@H]1CC[C@H]2[C@@H]3CC=C4C[C@@H](O)CC[C@]4(C)[C@H]3CC[C@]12C
- cholesterol (MNXM726122; chebi:16113), C27H46O, charge 0, SMILES CC(C)CCC[C@@H](C)[C@H]1CC[C@H]2[C@@H]3CC=C4C[C@@H](O)CC[C@]4(C)[C@H]3CC[C@]12C

The same reaction in each source database:
- ModelSEED rxn12148: Cholesterol = 26-Hydroxycholesterol
